Caption: Tricarboxylic acid cycle (TCA) and oxidative phosphorylation. a Schematic representation for tricarboxylic acid cycle (TCA) adapted from Wikimedia Commons (https://commons.wikimedia.org/wiki/File:Cycle_de_krebs.png). For each step of the TCA cycle intermediate products, enzymes (bold) and coenzymes (FAD and NAD+) are indicated. For each enzyme, heatmaps show relative expression (z-score) in females from T0 to T14d. b KEGG pathway diagram (map 00190) including gene expression results for the five genes among the DEGs in N. flemingeri. The upper part of the figure shows the five respiratory chain complexes with the corresponding E.C. numbers for each enzyme. In the bottom part, heatmaps show relative expression (z-score) of each enzyme associated with the respiratory chain complex in females from T0 to T14d. All enzymes shown were identified as DEGs. Copyright permission to use and adapt the KEGG map 00190 has been granted from KEGG database [18]
Paper: Correction to: Post-diapause transcriptomic restarts: insight from a high-latitude copepod. Vittoria Roncalli, et al. BMC Genomics. 2021;22:659. PMC8439028, F4
Pathway figure: Correction to: Post-diapause transcriptomic restarts: insight from a high-latitude copepod
